DVU2894 regulon
Desulfohalobium retbaense DSM 5692, RegPrecise 3

Biological process: Motility
Regulator family: Fis
Regulator locus tag: Dret_0568
Regulog: DVU2894 - Desulfovibrionales
Regulator type: Transcription factor
Size: 11 genes in 1 operons
Method: comparative genomics reconstruction; positions are relative to the first gene's start codon

Regulated operons:
- Dret_0578-Dret_0579-Dret_0580-Dret_0581-Dret_0582-Dret_0583-Dret_0584-Dret_0585-Dret_0586-Dret_0587-Dret_0588. Site: TGTCAATTTCCTGACT at -374 (score 5). Genes: Dret_0578: MotA/TolQ/ExbB proton channel; Dret_0579: OmpA/MotB domain protein; Dret_0580: flagellar basal body-associated protein FliL; Dret_0581: flagellar motor switch protein FliM; Dret_0582: flagellar motor switch protein FliN; Dret_0583: flagellar biosynthesis protein FliO; Dret_0584: flagellar biosynthetic protein FliP; Dret_0585: flagellar biosynthetic protein FliQ; Dret_0586: flagellar biosynthetic protein FliR; Dret_0587: flagellar biosynthetic protein FlhB; Dret_0588: flagellar biosynthesis protein FlhA.
